Organism: Homo sapiens

Regulation collected from pathway and interaction resources:
- ABL1 (Tyrosine-protein kinase ABL1) acts on [this gene product] [SPIKE; PMID 17892306, 20841568]
- MARK4 (MAP/microtubule affinity-regulating kinase 4) acts on [this gene product] [HPRD, PhosphoPoint, SPIKE; PMID 14594945, 17145710]
- BMPR2 (Bone morphogenetic protein receptor type-2) acts on [this gene product] [HPRD, PhosphoPoint; PMID 15188402]
- CHUK (Inhibitor of nuclear factor kappa-B kinase subunit alpha) acts on [this gene product] [PhosphoPoint, SPIKE; PMID 14743216]
- DPYSL2 (Dihydropyrimidinase-related protein 2) activates [this gene product] [Cui2007, HPRD, Wang; PMID 12134159]
- IKBKB (Inhibitor of nuclear factor kappa-B kinase subunit beta) acts on [this gene product] [PhosphoPoint, SPIKE; PMID 14743216]
- IKBKE (Inhibitor of nuclear factor kappa-B kinase subunit epsilon) acts on [this gene product] [PhosphoPoint, SPIKE; PMID 14743216]
- JAKMIP1 (Janus kinase and microtubule-interacting protein 1) activates [this gene product] [SIGNOR; PMID 15277531]
- MAP3K1 (Mitogen-activated protein kinase kinase kinase 1) acts on [this gene product] [PhosphoPoint, SPIKE; PMID 14743216]
- MAP3K10 (Mitogen-activated protein kinase kinase kinase 10) acts on [this gene product] [HPRD, PhosphoPoint; PMID 9629920]
- MAP3K14 (Mitogen-activated protein kinase kinase kinase 14) acts on [this gene product] [PhosphoPoint, SPIKE; PMID 14743216]
- MAP3K3 (Mitogen-activated protein kinase kinase kinase 3) acts on [this gene product] [PhosphoPoint, SPIKE; PMID 14743216]
- MAP3K7 (Mitogen-activated protein kinase kinase kinase 7) acts on [this gene product] [PhosphoPoint, PhosphoSite, SPIKE; PMID 14743216]
- NUMA1 (Nuclear mitotic apparatus protein 1) activates [this gene product] [SIGNOR; PMID 11956313]
- PLK1 (Serine/threonine-protein kinase PLK1) acts on [this gene product] [HPRD, PhosphoPoint, Wang; PMID 10191277]
- RIPK1 (Receptor-interacting serine/threonine-protein kinase 1) acts on [this gene product] [PhosphoPoint, SPIKE; PMID 14743216]
- RIPK2 (Receptor-interacting serine/threonine-protein kinase 2) acts on [this gene product] [PhosphoPoint, SPIKE; PMID 14743216]
- RIPK3 (Receptor-interacting serine/threonine-protein kinase 3) acts on [this gene product] [PhosphoPoint, SPIKE; PMID 14743216]
- TAOK2 (Serine/threonine-protein kinase TAO2) acts on [this gene product] [HPRD, PhosphoPoint; PMID 12639963]
- TBK1 (Serine/threonine-protein kinase TBK1) acts on [this gene product] [PhosphoPoint, SPIKE; PMID 14743216]
- TTBK1 (Tau-tubulin kinase 1) acts on [this gene product] [HPRD, PhosphoPoint, PhosphoSite, iPTMnet; PMID 7556643]
- TTK (Dual specificity protein kinase TTK) acts on [this gene product] [HPRD, PhosphoPoint, SPIKE; PMID 15304323]
- ZAP70 (Tyrosine-protein kinase ZAP-70) activates [this gene product] [Cui2007, HPRD, NetPath, PhosphoPoint, Wang; PMID 8530437]
- Signalling regulators without a cited paper, each activates [this gene product]: FYN, LYN, SYK [Cui2007, Wang]
- Signalling regulators without a cited paper, each inhibits [this gene product]: PPP3CA [Wang]
- AR (Androgen receptor) regulates transcription of [this gene product] [HTRIdb; PMID 20610535]
- ESR1 (Estrogen receptor) regulates transcription of [this gene product] [HTRIdb; PMID 18414489]
- FOXP3 (Forkhead box protein P3) regulates transcription of [this gene product] [HTRIdb; PMID 20554955]
- NR1I2 (Nuclear receptor subfamily 1 group I member 2) induces transcription of [this gene product] [HTRI, HTRIdb, DoRothEA confidence D; PMID 19129222]
- Small molecules without a cited paper, each acts on [this gene product]: 10629256, 11354606, 11643449, 13342, 138911098, 148124, 249332, 36314, 5311, 5311497, 5978, 6445540, 9854073 [CancerDrugsDB]
- Phosphorylation at Thr166 by MAP3K7 [PhosphoSite]
- Phosphorylation at Ser275 by TTBK1 [HPRD, KEA, PhosphoSite; PMID 7556643]
- Binding partners, no direction known: APP [HINT, InnateDB, IntAct, SPIKE; PMID 16049941, 21832049, 32814053, 17145710]; ARHGEF2 [Cui2007, Wang]; BRCA1 [BioGRID, HPRD; PMID 12353262]; CLIP1 [DIP, HINT; PMID 17563362, 16455083]; CRIPT [Cui2007, HPRD, Wang; PMID 9581762]; DISC1 [InnateDB, SPIKE; PMID 17043677, 17145710]; DYNLL1 [HPRD, Wang; PMID 14760703]; GPHN [Cui2007, Wang]; GRB2 [Cui2007, Wang]; GRIN2A [Cui2007, Wang]; JUN [HINT, Lit-BM-17; PMID 20195357, 25609649]; LRRK2 [IntAct, Lit-BM-17; PMID 24275654, 18214993, 19545277, 24947832]; MAP1A [Cui2007, HPRD, Wang; PMID 11278895]; MAP1B [Cui2007, Wang]; MAP2 [Cui2007, Wang]; MAPRE1 [BioGRID, HINT, Wang; PMID 23128140, 16455083]; MAPT [Cui2007, HPRD, Wang; PMID 9922135]; PIK3CA [Cui2007, Wang]; RICTOR [HINT, InnateDB; PMID 17461779, 33961781]; SQSTM1 [HINT, IntAct; PMID 33961781, 32814053]; STAU1 [HPRD, InnateDB, SPIKE; PMID 10022909, 15121898, 16049941]; TJP1 [InnateDB, SPIKE; PMID 16944923, 17145710]; TUBA1A [BioGRID, HINT, HPRD, Wang; PMID 24688049, 30274285, 33961781, 15121898]; VAV1 [BioGRID, HPRD, NetPath; PMID 9880513, 8530437]; YWHAB [DOMINO, HPRD, InnateDB, SPIKE; PMID 15324660]; YWHAE [InnateDB, Wang; PMID 20462248]; YWHAG [DOMINO, HPRD, InnateDB, SPIKE, Wang; PMID 15324660]; YWHAZ [DOMINO, HPRD, InnateDB, SPIKE; PMID 15324660]

Intercellular roles and location: ecm, extracellular, intracellular, receptor
NetPath pathways: T Cell Receptor (TCR)

Target: TUBB
Identifier: P07437
Protein name: Tubulin beta chain